Text mining of the figure suggests these Homo sapiens genes: CS, SIX1, SMAD2, SMAD3, SMAD4

Caption: Schematic representation of the proposed mechanism of Rh4 in GC cells. Rh4 targets SIX1 to inhibit TGF-β/Smad2/3 signaling, preventing the metastasis of GC.
Paper: Ginsenoside Rh4 Suppresses Metastasis of Gastric Cancer via SIX1-Dependent TGF-β/Smad2/3 Signaling Pathway. Hongbo Jiang, et al. Nutrients. 2022 Apr;14(8):1564. PMC9032069, F7
Pathway figure: Ginsenoside Rh4 Suppresses Metastasis of Gastric Cancer via SIX1-Dependent TGFB/Smad2/3 Signaling Pathway
